THF regulon
Clostridium nexile DSM 1787, RegPrecise 3

Biological process: Folate metabolism
Effector: Tetrahydrofolate
Regulator family: RF01831
Regulog: THF - Clostridiaceae
Regulator type: RNA regulatory element
Size: 1 genes in 1 operons
Method: comparative genomics reconstruction; positions are relative to the first gene's start codon

Regulated operons:
- folT. Element: AAGCAGAGTAAGAGT... at -106 (score 100.5). Genes: folT (CLONEX_03228): Substrate-specific component FolT of folate ECF transporter.
